MNXR154083: 6-carboxy-5,6,7,8-tetrahydropterin synthase

Reaction: 6-carboxy-5,6,7,8-tetrahydropterin + triphosphate + acetaldehyde = 7,8-dihydroneopterin 3'-triphosphate + H2O
Not balanced or not checked.
Compounds:
- 6-carboxy-5,6,7,8-tetrahydropterin (MNXM1091997; biggM:6cthydptn)
- triphosphate (MNXM332; chebi:18036), O10P3, charge -5, SMILES O=P([O-])([O-])OP(=O)([O-])OP(=O)([O-])[O-]
- acetaldehyde (MNXM75; chebi:15343), C2H4O, charge 0, SMILES CC=O
- 7,8-dihydroneopterin 3'-triphosphate (MNXM1369355; chebi:58462), C9H12N5O13P3, charge -4, SMILES NC1=NC2=C(N=C([C@H](O)[C@H](O)COP(=O)([O-])OP(=O)([O-])OP(=O)([O-])[O-])CN2)C(=O)N1
- H2O (WATER; mnx:WATER), H2O, charge 0, SMILES [H]O[H]

The same reaction in each source database:
- BiGG 6CTHYDPTNS (6-carboxy-5,6,7,8-tetrahydropterin synthase): Acetaldehyde + H+ + Inorganic triphosphate + 6-carboxy-5,6,7,8-tetrahydropterin = 2-Amino-4-hydroxy-6-(erythro-1,2,3-trihydroxypropyl)dihydropteridine triphosphate + H2O H2O
